# hsa-miR-33a-5p

Organism: Homo sapiens
Source: DIANA-TarBase

Experimentally supported targets (139):
- SYT11 (synaptotagmin 11)
- GLCCI1 (glucocorticoid induced 1)
- ARHGAP29 (Rho GTPase activating protein 29)
- IFNAR2 (interferon alpha and beta receptor subunit 2)
- MORF4L2 (mortality factor 4 like 2)
- COPS2 (COP9 signalosome subunit 2)
- MLLT10 (MLLT10 histone lysine methyltransferase DOT1L cofactor)
- ARHGAP18 (Rho GTPase activating protein 18)
- CDK6 (cyclin dependent kinase 6)
- ZNF281 (zinc finger protein 281)
- NBEAL2 (neurobeachin like 2)
- PDS5B (PDS5 cohesin associated factor B)
- BRD2 (bromodomain containing 2)
- ABCA1 (ATP binding cassette subfamily A member 1)
- BCAP29 (B cell receptor associated protein 29)
- SKIC2 (SKI2 subunit of superkiller complex)
- PAFAH1B1 (platelet activating factor acetylhydrolase 1b regulatory subunit 1)
- ASPH (aspartate beta-hydroxylase)
- HERPUD1 (homocysteine inducible ER protein with ubiquitin like domain 1)
- FOXN3 (forkhead box N3)
- SEMA7A (semaphorin 7A (JohnMiltonHagen blood group))
- PCBP2 (poly(rC) binding protein 2)
- MME (membrane metalloendopeptidase)
- NCOA3 (nuclear receptor coactivator 3)
- JARID2 (jumonji and AT-rich interaction domain containing 2)
- VGLL3 (vestigial like family member 3)
- PURA (purine rich element binding protein A)
- PTGES (prostaglandin E synthase)
- MAN1A1 (mannosidase alpha class 1A member 1)
- SMARCE1 (SWI/SNF related BAF chromatin remodeling complex subunit E1)
- ARF6 (ARF GTPase 6)
- UBQLN2 (ubiquilin 2)
- ZNF570 (zinc finger protein 570)
- UBE2W (ubiquitin conjugating enzyme E2 W)
- SYNE1 (spectrin repeat containing nuclear envelope protein 1)
- PIM1 (Pim-1 proto-oncogene, serine/threonine kinase)
- RPA1 (replication protein A1)
- ZNF394 (zinc finger protein 394)
- ARID5B (AT-rich interaction domain 5B)
- USP1 (ubiquitin specific peptidase 1)
- TOMM70 (translocase of outer mitochondrial membrane 70)
- WDR53 (WD repeat domain 53)
- HMGCR (3-hydroxy-3-methylglutaryl-CoA reductase)
- ARID1A (AT-rich interaction domain 1A)
- BIRC6 (baculoviral IAP repeat containing 6)
- VPS13C (vacuolar protein sorting 13 homolog C)
- CIT (citron rho-interacting serine/threonine kinase)
- CNTN1 (contactin 1)
- ZBTB38 (zinc finger and BTB domain containing 38)
- KAT6A (lysine acetyltransferase 6A)
- PHC3 (polyhomeotic homolog 3)
- ANAPC16 (anaphase promoting complex subunit 16)
- IER5 (immediate early response 5)
- FBXW11 (F-box and WD repeat domain containing 11)
- PHC2 (polyhomeotic homolog 2)
- AHRR (aryl hydrocarbon receptor repressor)
- DENND4A (DENN domain containing 4A)
- CSNK1A1 (casein kinase 1 alpha 1)
- APEH (acylaminoacyl-peptide hydrolase)
- PCM1 (pericentriolar material 1)
- PPM1A (protein phosphatase, Mg2+/Mn2+ dependent 1A)
- EEF1AKMT2 (EEF1A lysine methyltransferase 2)
- FBXW7 (F-box and WD repeat domain containing 7)
- CREBRF (CREB3 regulatory factor)
- SLC25A12 (solute carrier family 25 member 12)
- ZNF432 (zinc finger protein 432)
- MOB3A (MOB kinase activator 3A)
- ARL3 (ARF like GTPase 3)
- YTHDF3 (YTH N6-methyladenosine RNA binding protein F3)
- KPNA1 (karyopherin subunit alpha 1)
- WDR7 (WD repeat domain 7)
- ATP5PB (ATP synthase peripheral stalk-membrane subunit b)
- RBM39 (RNA binding motif protein 39)
- UBR4 (ubiquitin protein ligase E3 component n-recognin 4)
- CDK19 (cyclin dependent kinase 19)
- NAE1 (NEDD8 activating enzyme E1 subunit 1)
- BUB1B (BUB1 mitotic checkpoint serine/threonine kinase B)
- CSNK1D (casein kinase 1 delta)
- NUFIP2 (nuclear FMR1 interacting protein 2)
- SRGAP1 (SLIT-ROBO Rho GTPase activating protein 1)
- ARSK (arylsulfatase family member K)
- COPB1 (coat protein complex I subunit beta 1)
- MIMS1 (mitochondrial inner membrane structural 1)
- NSRP1 (nuclear speckle splicing regulatory protein 1)
- SLC16A7 (solute carrier family 16 member 7)
- SPG11 (SPG11 vesicle trafficking associated, spatacsin)
- NFIX (nuclear factor I X)
- IGF2BP1 (insulin like growth factor 2 mRNA binding protein 1)
- AXL (AXL receptor tyrosine kinase)
- CMKLR1 (chemerin chemokine-like receptor 1)
- RNF19A (ring finger protein 19A, RBR E3 ubiquitin protein ligase)
- RO60 (Ro60, Y RNA binding protein)
- PABPN1 (poly(A) binding protein nuclear 1)
- ZYG11B (zyg-11 family member B, cell cycle regulator)
- SNX25 (sorting nexin 25)
- ZNF121 (zinc finger protein 121)
- AP1G1 (adaptor related protein complex 1 subunit gamma 1)
- MAPK6 (mitogen-activated protein kinase 6)
- EIF3M (eukaryotic translation initiation factor 3 subunit M)
- PLXNC1 (plexin C1)
- HADHB (hydroxyacyl-CoA dehydrogenase trifunctional multienzyme complex subunit beta)
- RAB3B (RAB3B, member RAS oncogene family)
- PCNX1 (pecanex 1)
- ARPC2 (actin related protein 2/3 complex subunit 2)
- SLC30A1 (solute carrier family 30 member 1)
- RGMB (repulsive guidance molecule BMP co-receptor b)
- BACH1 (BTB domain and CNC homolog 1)
- LDHA (lactate dehydrogenase A)
- ZBTB43 (zinc finger and BTB domain containing 43)
- CAMTA1 (calmodulin binding transcription activator 1)
- EPM2AIP1 (EPM2A interacting protein 1)
- GOLM2 (golgi membrane protein 2)
- ABRAXAS2 (abraxas 2, BRISC complex subunit)
- ZRANB2 (zinc finger RANBP2-type containing 2)
- VCP (valosin containing protein)
- TNRC6C (trinucleotide repeat containing adaptor 6C)
- PURB (purine rich element binding protein B)
- DEK (DEK proto-oncogene)
- NT5C2 (5'-nucleotidase, cytosolic II)
- MIEF1 (mitochondrial elongation factor 1)
- ABHD17C (abhydrolase domain containing 17C, depalmitoylase)
- ABL2 (ABL proto-oncogene 2, non-receptor tyrosine kinase)
- HCFC2 (host cell factor C2)
- CACNA1D (calcium voltage-gated channel subunit alpha1 D)
- TET2 (tet methylcytosine dioxygenase 2)
- SLC7A11 (solute carrier family 7 member 11)
- FAT1 (FAT atypical cadherin 1)
- HIC1 (HIC ZBTB transcriptional repressor 1)
- MAP3K7 (mitogen-activated protein kinase kinase kinase 7)
- UTP14C (UTP14C small subunit processome component)
- CHD1 (chromodomain helicase DNA binding protein 1)
- EIF2S2 (eukaryotic translation initiation factor 2 subunit beta)
- CCDC88A (coiled-coil and HOOK domain protein 88A)
- PPARA (peroxisome proliferator activated receptor alpha)
- PAFAH1B2 (platelet activating factor acetylhydrolase 1b catalytic subunit 2)
- ZNF217 (zinc finger protein 217)
- PEX26 (peroxisomal biogenesis factor 26)
- MORF4L1 (mortality factor 4 like 1)
- STK38 (serine/threonine kinase 38)
